Reaction: an adenine in DNA (MNXM726874) + H2O (WATER) = a 4,6-diamino-5-formamidopyrimidine in DNA (MNXM731686)
Mass and charge balanced.
Compounds:
- an adenine in DNA (MNXM726874; metacycM:DNA-Adenines), C10H11N5O9P2*2, charge -2, SMILES [*]OP(=O)([O-])OC[C@H]1O[C@@H](N2C=NC3=C(N)N=CN=C32)C[C@@H]1OP(=O)([O-])O[*]
- H2O (WATER; mnx:WATER), H2O, charge 0, SMILES [H]O[H]
- a 4,6-diamino-5-formamidopyrimidine in DNA (MNXM731686; metacycM:DNA-46-Diamino-5-Formamidopyrimidine), C10H13N5O10P2*2, charge -2, SMILES [*]OP(=O)([O-])OC[C@H]1O[C@@H](NC2=NC=NC(N)=C2NC=O)C[C@@H]1OP(=O)([O-])O[*]

The same reaction in each source database:
- MetaCyc: a 4,6-diamino-5-formamidopyrimidine in DNA => H2O + an adenine in DNA

Names: purine imidazole-ring cyclase
EC numbers: 4.3.2.4 (purine imidazole-ring cyclase)
Source identifiers: MetaCyc PURINE-IMIDAZOLE-RING-CYCLASE-RXN
MetaNetX MNXR147934
